ChREBP activates metabolic gene expression
Signed pathway graph from Reactome. Organism: Homo sapiens.

- ChREBP:MLX is a complex of MLX, MLXIPL

Genes (2): MLX, MLXIPL